A drug group

The drug group described above: Saroglitazar
KEGG drug group DG03333

[Members]
D13044  Saroglitazar (USAN/INN)
D13045  Saroglitazar magnesium (USAN)
